Equation: glutathione(out) + ATP + H2O = glutathione(in) + ADP + phosphate + H(+)
Left side:
- glutathione [glutathionate(1−)] (outside): CHEBI:57925; formula C10H16N3O6S, charge -1; SMILES [NH3+][C@@H](CCC(=O)N[C@@H](CS)C(=O)NCC(=O)[O-])C(=O)[O-]
- ATP [ATP(4−)]: CHEBI:30616; formula C10H12N5O13P3, charge -4; SMILES Nc1ncnc2c1ncn2[C@@H]1O[C@H](COP(=O)([O-])OP(=O)([O-])OP(=O)([O-])[O-])[C@@H](O)[C@H]1O
- H2O [water]: CHEBI:15377; formula H2O, charge 0; SMILES O
Right side:
- glutathione [glutathionate(1−)] (inside): CHEBI:57925; formula C10H16N3O6S, charge -1; SMILES [NH3+][C@@H](CCC(=O)N[C@@H](CS)C(=O)NCC(=O)[O-])C(=O)[O-]
- ADP [ADP(3−)]: CHEBI:456216; formula C10H12N5O10P2, charge -3; SMILES Nc1ncnc2c1ncn2[C@@H]1O[C@H](COP(=O)([O-])OP(=O)([O-])[O-])[C@@H](O)[C@H]1O
- phosphate [hydrogenphosphate]: CHEBI:43474; formula HO4P, charge -2; SMILES O=P([O-])([O-])O
- H(+) [hydron]: CHEBI:15378; formula H, charge 1; SMILES [H+]
Reaction SMILES (left to right): [NH3+][C@@H](CCC(=O)N[C@@H](CS)C(=O)NCC(=O)[O-])C(=O)[O-].NC1=NC=NC2=C1N=CN2[C@@H]1O[C@H](COP(=O)([O-])OP(=O)([O-])OP(=O)([O-])[O-])[C@@H](O)[C@H]1O.[H]O[H]>>[NH3+][C@@H](CCC(=O)N[C@@H](CS)C(=O)NCC(=O)[O-])C(=O)[O-].NC1=NC=NC2=C1N=CN2[C@@H]1O[C@H](COP(=O)([O-])OP(=O)([O-])[O-])[C@@H](O)[C@H]1O.O=P([O-])([O-])O.[H+]
Status: approved, transport across a membrane, chemically balanced.

Enzymes curated in Swiss-Prot (16 proteins, 16 organisms):
- Escherichia coli (strain K12): gsiA (P75796; experimental; PMID:16109926)
- Escherichia coli (strain UTI89 / UPEC): gsiA (Q1RE96; by similarity)
- Escherichia coli O157:H7: gsiA (Q8X6W1; by similarity)
- Escherichia coli O1:K1 / APEC: gsiA (A1A967; by similarity)
- Escherichia coli O6:H1 (strain CFT073 / ATCC 700928 / UPEC): gsiA (Q8FJL0; by similarity)
- Escherichia coli O6:K15:H31 (strain 536 / UPEC): gsiA (Q0TJM0; by similarity)
- Pectobacterium atrosepticum (strain SCRI 1043 / ATCC BAA-672) (Erwinia carotovora subsp. atroseptica): gsiA (Q6D3A9; by similarity)
- Salmonella choleraesuis (strain SC-B67): gsiA (Q57RB2; by similarity)
- Salmonella paratyphi A (strain ATCC 9150 / SARB42): gsiA (Q5PGP3; by similarity)
- Salmonella typhi: gsiA (Q8Z864; by similarity)
- Salmonella typhimurium (strain LT2 / SGSC1412 / ATCC 700720): gsiA (Q8ZQM4; by similarity)
- Shigella boydii serotype 4 (strain Sb227): gsiA (Q323W5; by similarity)
- Shigella dysenteriae serotype 1 (strain Sd197): gsiA (Q32IB5; by similarity)
- Shigella flexneri: gsiA (Q83LT3; by similarity)
- Shigella flexneri serotype 5b (strain 8401): gsiA (Q0T6D3; by similarity)
- Shigella sonnei (strain Ss046): gsiA (Q3Z3V4; by similarity)

Literature: PMID:16109926

Enzyme classification: EC 7.4.2.10, ABC-type glutathione transporter
Cross-references: EcoCyc RXN0-11; MetaCyc RXN0-11
Rhea entry RHEA:29791.
